MIR3199-1 (Homo sapiens): relations recorded in Comparative Toxicogenomics Database

MIR3199-1 is affected by sodium arsenite [PMID 34032870].